Excitatory amino acid transporter 4
Class: transporter
Family: Glutamate transporter subfamily
Genes: human SLC1A6; mouse Slc1a6; rat Slc1a6

Ligands:
DL-TBOA (inhibitor, inhibition, non-selective; pKi 5.4; human; PMID 11677257)
threo-3-methylglutamate (inhibitor, inhibition, non-selective; pKi 4.3; human; PMID 11299317)
[3H]D-aspartic acid (non-selective; human)
[3H]ETB-TBOA (binding, non-selective; pKd 7.9; rat; PMID 17047096)
[3H]L-aspartic acid (non-selective; human)